Causal activity model. Organism: Saccharomyces cerevisiae S288C.

1. activity of MDM35 [no data found: GO_REF:0000015]

2. activity of RSC58 [no data found: GO_REF:0000015]

3. activity of EMC4 [no data found: GO_REF:0000015]

4. activity of AIM7 [no data found: GO_REF:0000015]

5. activity of EMC3 [no data found: GO_REF:0000015]

6. activity of SNF11 [no data found: GO_REF:0000015]

7. activity of EMC5 [no data found: GO_REF:0000015]

8. activity of THI5 [no data found: GO_REF:0000015]

9. activity of EMC1 [no data found: GO_REF:0000015]

Gene products: AIM7, EMC1, EMC3, EMC4, EMC5, MDM35, RSC58, SNF11, THI5

Model: Scer root MFs